Regulon: T-box(Trp) regulon
Species: Staphylococcus epidermidis ATCC 12228
Database: RegPrecise 3
Biological process: Amino acid metabolism
Effector: Trp-tRNA
Regulator family: RF00230
Regulog: T-box(Trp) - Staphylococcaceae
Regulator type: RNA regulatory element
Size: 7 genes in 1 operons
Method: comparative genomics reconstruction; positions are relative to the first gene's start codon

Regulated operons:
Operon trpE-trpG-trpD-trpC-trpF-trpB-trpA
  Element: TAATTTGATTGATAG... at -412 (score 62.2); TTGAAGCAAAGTGAA... at -220 (score 66.1)
  trpE (SE1048): Anthranilate synthase, aminase component (EC 4.1.3.27) # TrpAa
  trpG (SE1049): Anthranilate synthase, amidotransferase component (EC 4.1.3.27) # TrpAb
  trpD (SE1050): Anthranilate phosphoribosyltransferase (EC 2.4.2.18)
  trpC (SE1051): Indole-3-glycerol phosphate synthase (EC 4.1.1.48)
  trpF (SE1052): Phosphoribosylanthranilate isomerase (EC 5.3.1.24)
  trpB (SE1053): Tryptophan synthase beta chain (EC 4.2.1.20)
  trpA (SE1054): Tryptophan synthase alpha chain (EC 4.2.1.20)
